Sptbn5 (MGI:MGI:2685200)
GO-CAM causal activity model. Organism: Mus musculus.

Annotated activities:
- Sptbn5 has actin filament binding [direct assay: PMID 18796539]
- Sptbn5 has dynactin binding [sequence orthology: PMID 23704327]
- Sptbn5 has dynein intermediate chain binding [sequence orthology: PMID 23704327]
- Sptbn5 has identical protein binding [sequence orthology: PMID 23704327]
- Sptbn5 has kinesin binding [sequence orthology: PMID 23704327]
- Sptbn5 acts causally upstream of or within Golgi organization [sequence orthology: PMID 23704327]
- Sptbn5 acts causally upstream of or within lysosomal transport [sequence orthology: PMID 23704327]
- Sptbn5 has myosin tail binding [sequence orthology: PMID 23704327]
- Sptbn5 has opsin binding [direct assay: PMID 23704327]
- Sptbn5 has protein binding; input Epb41l2; occurs in organ of Corti [physical interaction: PMID 18796539]
- Sptbn5 has protein binding; input Epb41 [physical interaction: PMID 18796539]
- Sptbn5 has protein binding; input Slc26a5; occurs in organ of Corti [physical interaction: PMID 18796539]
- Sptbn5 has spectrin binding [sequence orthology: PMID 23704327]
- Sptbn5 has spectrin binding; input Sptan1 [physical interaction: PMID 18796539]
Other statements:
- Sptbn5 (located in apical cortex (part of cochlear inner hair cell)) [direct assay: PMID 18796539]
- Sptbn5 (located in axoneme) [sequence orthology: PMID 23704327]
- Sptbn5 (located in cortical cytoskeleton (part of cochlear outer hair cell)) [direct assay: PMID 18796539]
- Sptbn5 (located in cytoplasm) [sequence orthology: PMID 23704327]
- Sptbn5 (located in photoreceptor connecting cilium) [sequence orthology: PMID 23704327]
- Sptbn5 (located in photoreceptor disc membrane) [sequence orthology: PMID 23704327]
- Sptbn5 (part of microtubule associated complex) [direct assay: PMID 23704327]
- Sptbn5 (part of protein-containing complex) [sequence orthology: PMID 23704327]